G cgb00480 in Corynebacterium glutamicum ATCC 13032
Subsystem of iCBG21FR (BioModels MODEL2102050001), a genome-scale metabolic model of Corynebacterium glutamicum ATCC 13032. It holds 6 reactions and 8 genes.

- H2O + Cys-Gly → L-Cysteine + Glycine in the cytosol. Alanyl aminopeptidase (cys-gly) (EC 3.4.11.23, 3.4.13.-, 3.4.11.1, 3.4.11.2, 3.4.13.18), encoded by lcl_NC_006958_1_prot_WP_011015108_1_2305 or lcl_NC_006958_1_prot_WP_011265897_1_2096.
- D-Glucose 6-phosphate + NADP+ ⇌ 6-phospho-D-glucono-1,5-lactone + H+ + NADPH in the cytosol. Glucose 6-phosphate dehydrogenase (EC 1.1.1.363, 1.1.1.49), encoded by lcl_NC_006958_1_prot_WP_011014457_1_1531.
- 6-Phospho-D-gluconate + NADP+ → D-Ribulose 5-phosphate + CO2 + NADPH in the cytosol. Phosphogluconate dehydrogenase (EC 1.1.1.351, 1.1.1.44), encoded by lcl_NC_006958_1_prot_WP_003863756_1_1411.
- Hydrogen peroxide + 2 Reduced glutathione → Oxidized glutathione + 2 H2O in the cytosol. Glutathione peridoxase (EC 1.11.1.9), encoded by lcl_NC_006958_1_prot_WP_011015234_1_2471.
- Isocitrate + NADP+ ⇌ 2-Oxoglutarate + NADPH + CO2 in the cytosol. Isocitrate dehydrogenase (NADP) (EC 1.1.1.42), encoded by lcl_NC_006958_1_prot_WP_011013800_1_641.
- S-Adenosylmethioninamine + Putrescine → 5-Methylthioadenosine + H+ + Spermidine in the cytosol. Spermidine synthase (EC 2.5.1.16), encoded by lcl_NC_006958_1_prot_WP_003862946_1_2576 or lcl_NC_006958_1_prot_WP_011014223_1_1201.

Genes: lcl_NC_006958_1_prot_WP_011015108_1_2305, lcl_NC_006958_1_prot_WP_011265897_1_2096, lcl_NC_006958_1_prot_WP_011014457_1_1531, lcl_NC_006958_1_prot_WP_003863756_1_1411, lcl_NC_006958_1_prot_WP_011015234_1_2471, lcl_NC_006958_1_prot_WP_011013800_1_641, lcl_NC_006958_1_prot_WP_003862946_1_2576, lcl_NC_006958_1_prot_WP_011014223_1_1201